Reaction: dodecanoyl-[acyl-carrier protein]:KDO2-lipid-IVA O-dodecanoyltransferase
KEGG reaction R05146

Equation
Dodecanoyl-[acyl-carrier protein] + KDO2-lipid IVA <=> Lauroyl-KDO2-lipid IV(A) + Acyl-carrier protein

Compounds
  Acyl-carrier protein (C00229, HSR)
  Dodecanoyl-[acyl-carrier protein] (C05223, C12H23OSR)
  KDO2-lipid IVA (C06025, C84H154N2O37P2)
  Lauroyl-KDO2-lipid IV(A) (C06251, C96H176N2O38P2)

Substrate-product pairs
  KDO2-lipid IVA / Lauroyl-KDO2-lipid IV(A) (RC00037)
  Acyl-carrier protein / Dodecanoyl-[acyl-carrier protein] (RC00039)

Pathways
  Lipopolysaccharide biosynthesis (map00540)
  Metabolic pathways (map01100)

Modules
  KDO2-lipid A biosynthesis, Raetz pathway, LpxL-LpxM type (M00060)

Enzymes
  Kdo2-lipid IVA acyltransferase (EC 2.3.1.241)

Orthologs
  Kdo2-lipid IVA lauroyltransferase/acyltransferase (lpxL, htrB, K02517): E. coli lpxL

Cross-references
  RHEA: 28445
